EC 1.14.99.53: lytic chitin monooxygenase

Other names: chitin oxidohydrolase; LPMO
Class: Oxidoreductases (EC 1.-.-.-) > Acting on paired donors, with incorporation or reduction of molecular oxygen. The oxygen incorporated need not be derived from O2 (EC 1.14.-.-) > Miscellaneous (EC 1.14.99.-)
Reaction catalysed:
- [(1->4)-N-acetyl-beta-D-glucosaminyl]n+m + reduced acceptor + O2 = [(1->4)-N-acetyl-beta-D-glucosaminyl]m-1-(1->4)-2-(acetylamino)-2-deoxy-D-glucono-1,5-lactone + [(1->4)-N-acetyl-beta-D-glucosaminyl]n + acceptor + H2O
Comments:
- The enzyme cleaves chitin in an oxidative manner, releasing fragments of chitin with an N-acetylamino-D-glucono-1,5-lactone at the reducing end.
- The initially formed lactone at the reducing end of the shortend chitin chain quickly hydrolyzes spontaneously to the aldonic acid.
- In vitro ascorbate can serve as reducing agent.
Cofactors recorded on its proteins: Cu(2+) (2)
Pathways recorded on its proteins:
- Glycan degradation; chitin degradation (2)

Swiss-Prot proteins (2 in 2 organisms):
- Enterococcus faecalis (strain ATCC 700802 / V583): EF_0362 (Q838S1)
- Streptomyces ambofaciens (strain ATCC 23877 / 3486 / DSM 40053 / JCM 4204 / NBRC 12836 / NRRL B-2516): SAM23877_0645 (A3KIM2)
